MNXR200899: reaction in the MetaNetX namespace

Reaction: L-threonyl-L-serine (MNXM1368137) + H2O (WATER) = L-threonine (MNXM142) + L-serine (MNXM737787)
Mass and charge balanced.
Compounds:
- L-threonyl-L-serine (MNXM1368137; chebi:169954), C7H14N2O5, charge 0, SMILES C[C@@H](O)[C@H]([NH3+])C(=O)N[C@@H](CO)C(=O)[O-]
- H2O (WATER; mnx:WATER), H2O, charge 0, SMILES [H]O[H]
- L-threonine (MNXM142; chebi:57926), C4H9NO3, charge 0, SMILES C[C@@H](O)[C@H]([NH3+])C(=O)[O-]
- L-serine (MNXM737787; chebi:33384), C3H7NO3, charge 0, SMILES [NH3+][C@@H](CO)C(=O)[O-]

The same reaction in each source database:
- Rhea 67364: L-threonyl-L-serine + H2O = L-threonine + L-serine
